Organism: Arabidopsis thaliana

Receptors in cell-cell communication lists:
- XCP1 (Cysteine protease XCP1): listed by PlantPhoneDB; from plant.MAP
- XCP2 (Cysteine protease XCP2): listed by PlantPhoneDB; from plant.MAP

Ligand: EXL2
Protein name: Protein EXORDIUM-like 2